EC 1.8.1.17: dimethylsulfone reductase (BRENDA)
Synonyms: DMSO2 reductase, NADH-dependent dimethylsulfone reductase
MetaCyc pathways: dimethyl sulfone degradation

Protein:
- Arthrobacter methylotrophus, Arthrobacter methylotrophus TGA, Hyphomicrobium sulfonivorans, Hyphomicrobium sulfonivorans S1 [Borodina 2000, Borodina 2002]

Substrates and products:
- no activity is seen when NADH is replaced with NADPH; Hyphomicrobium sulfonivorans, Arthrobacter methylotrophus, Hyphomicrobium sulfonivorans S1, Arthrobacter methylotrophus TGA [Borodina 2000]
- dimethyl sulfone + NADH + H+ -> dimethyl sulfoxide + H2O + NAD+; Hyphomicrobium sulfonivorans, Arthrobacter methylotrophus, Hyphomicrobium sulfonivorans S1, Arthrobacter methylotrophus TGA [Borodina 2000, Borodina 2002]

Cofactors:
- NADH; Hyphomicrobium sulfonivorans, Arthrobacter methylotrophus [Borodina 2000, Borodina 2002]
- NADPH (no activity is seen when NADH is replaced with NADPH); Hyphomicrobium sulfonivorans, Arthrobacter methylotrophus [Borodina 2000]

Activators (+):
- dimethylsulfone (in Hyphomicrobium strain S1, the highest activity of dimethylsulfone reductase is found after growth with dimethylsulfone); Hyphomicrobium sulfonivorans [Borodina 2002]

Specific activity:
- the specific activity of dimethylsulfone reductase in methylamine-grown bacteria is half the value seen in dimethylsulfone-grown organisms; Hyphomicrobium sulfonivorans, Arthrobacter methylotrophus [Borodina 2002]

Expression:
- down-regulated (dimethylsulfone reductase activity is significantly lower after growth with dimethylsulfoxide or methanol); Hyphomicrobium sulfonivorans, Arthrobacter methylotrophus [Borodina 2002]

Localisation:
- membrane; Hyphomicrobium sulfonivorans, Arthrobacter methylotrophus [Borodina 2000, Borodina 2002]

Source tissue:
- culture condition:dimethylsulfone-grown cell; Hyphomicrobium sulfonivorans, Arthrobacter methylotrophus [Borodina 2002]
- culture condition:methylamine-grown cell; Hyphomicrobium sulfonivorans, Arthrobacter methylotrophus [Borodina 2002]
- culture condition:methylsulfone-grown cell; Hyphomicrobium sulfonivorans, Arthrobacter methylotrophus [Borodina 2000]

Molecular weight:
- 53000 Da (SDS-PAGE); Hyphomicrobium sulfonivorans, Arthrobacter methylotrophus [Borodina 2000]

Names used:
- DMSO2 reductase; Hyphomicrobium sulfonivorans, Arthrobacter methylotrophus [Borodina 2000]
- NADH-dependent dimethylsulfone reductase; Hyphomicrobium sulfonivorans, Arthrobacter methylotrophus [Borodina 2000]

References:
[Borodina 2000] Borodina, E.; Kelly, D.; Rainey, F.; Ward-Rainey, N.; Wood, A. Dimethylsulfone as a growth substrate for novel methylotrophic species of Hyphomicrobium and Arthrobacter (2000), Arch. Microbiol., 173, 425-437.
[Borodina 2002] Borodina, E.; Kelly, D.P.; Schumann, P.; Rainey, F.A.; Ward-Rainey, N.L.; Wood, A.P. Enzymes of dimethylsulfone metabolism and the phylogenetic characterization of the facultative methylotrophs Arthrobacter sulfonivorans sp. nov., Arthrobacter methylotrophus sp. nov., and Hyphomicrobium sulfonivorans sp. nov (2002), Arch. Microbiol., 177, 173-183.